Mrps27 (MGI:MGI:1919064)
Organism: Mus musculus
Type: Gene Ontology causal activity model

Annotated activities:
- Mrps27 has protein binding; input Taco1 [physical interaction: PMID 27319982]
Other statements:
- Mrps27 (located in mitochondrion) [high throughput direct assay: PMID 18614015]